Compound: Rishitin
KEGG compound C09715

[Properties]
  Formula: C14H22O2
  Exact mass: 222.1620
  Mol weight: 222.32

[Classification]
  Phytochemical compounds > Terpenoids > Sesquiterpenoids (C15) > Others

[Cross-references]
  CAS: 18178-54-6
  PubChem: 11903
  ChEBI: 8870
  KNApSAcK: C00003178
  J-GLOBAL: J13.920C
